Transport systems of one family in the Transporter Classification Database (Ribosomally synthesized protein/peptide toxins/agonists that target channels and carriers).

Cycseine-rich venom protein, Triflin. Blocks contraction of smooth muscle elicited by high potassium-induced depolarization. May also target voltage-gated calcium channels (Cav) in smooth muscle cells. The crystal structure of triflin, a snake venom derived blocker of high K+-induced artery contraction has been solved at 2.4A resolution. Triflin consists of two domains. The first 163 residues form a large globular body with an αβα sandwich core which resembles pathogenesis-related proteins of group-1 (PR-1). Two glutamic acid-associated histidine residues are located in an elongated cleft. A Cd2+ resides in this binding site, and forms a five-coordination sphere. The subsequent cysteine-rich domain adopts a rod-like shape, which is stabilized by five disulfide bridges. Hydrophobic residues, which may obstruct the target ion channel, are exposed to the solvent. A concave surface, which is surrounded by these two domains, may play a role in the binding to the target receptor, leading to ion channel blockage. The C-terminal cysteine-rich region has a similar tertiary structure to voltage-gated potassium channel blocker toxins such as BgK and ShK (Shikamoto et al. 2005).
  Example: Triflin of Trimeresurus flavoviridis (Q8JI39) [Snakes]
  Protein: Q8JI39 - Cysteine-rich venom protein triflin - Protobothrops flavoviridis (Habu) (Trimeresurus flavoviridis) - Secreted
  Structures: 1WVR, 6IMF
  PMIDs: 12047379, 17543280, 15953617

Natrin toxin, a snake venom cysteine-rich secretory protein that targets various ion channels (e.g., Ca2+ activated K+ channels, voltage-gated K+ channels, and ryanodine receptor Ca2+ channels). The 3-d structure is known (Zhou et al., 2008).
  Example: Natrin of Naja atra (Q7T1K6) [Snakes]
  Protein: Q7T1K6 - Cysteine-rich venom protein natrin-1 - Naja atra (Chinese cobra) - Secreted
  Structures: 1XTA, 1XX5, 2GIZ, 3MZ8
  PMIDs: 14529736, 15581679, 17070778, 18658224, 15388950, 16042391

Helothermine of 242 aas. Alters a variety of ion channel activities, including voltage-gated potassium channels (Kv), voltage-gated calcium channels (L-, N-, and P-type) (Cav) and ryanidine receptors (RyR) (Morrissette et al. 1995).
  Example: Helothemine of Mexican beaded lizard (Heloderma horridum horridum) [Animals]
  Protein: Q91055 - Cysteine-rich venom protein helothermine - Heloderma horridum horridum (Mexican beaded lizard) - Secreted

Cysteine-rich venom protein of 33 aas, Tripurin.
  Example: Tripurin of Trimeresurus purpureomaculatus (shore pit viper) [Animals]
  Protein: P81995 - Cysteine-rich venom protein tripurin - Trimeresurus purpureomaculatus (Mangrove pit viper) (Cryptelytrops purpureomaculatus) - Secreted

Basic Pathogenesis protein 1 of 177 aas, BPR1
  Example: BPR1 of Nicotiana tabacum (common tobacco) [Plants]
  Protein: P11670 - Basic form of pathogenesis-related protein 1 - Nicotiana tabacum (Common tobacco) - 1 TMS

Venom Allergen 5 of 254 aas
  Example: Alleergen 5 of Culex quinquefasciatus (Southern house mosquito) (Culex pungens) [Animals]
  Protein: B0X6A3 - Venom allergen 5 - Culex quinquefasciatus (Southern house mosquito) - 1 TMS

Glioma pathogenesis-related protein 1 of 266 aas and 1 C-terminal TMS, GLIP, GLIP1, GliPR, RTVP1, RTVP-1. It influences neutraphil degranulation and regulates lipid metabolism. GLIPR1 is a p53 target gene known to be downregulated in prostate cancer, and increased endogenous GLIPR1 expression has been associated with increased production of reactive oxygen species, increased apoptosis, decreased c-Myc protein levels and increased cell cycle arrest (Karantanos et al. 2014). A deletion mutant, GLIPR1-DeltaTM, is selectively endocytosed by prostate cancer cells, leading to increased reactive oxygen species production and apoptosis (Karantanos et al. 2014).
  Example: GLIP1 of Homo sapiens
  Protein: GLIPR1 (P48060) - Glioma pathogenesis-related protein 1 - Homo sapiens (Human) - 1 TMS - Membrane / Single-pass membrane protein

This is The Triflin Toxin (Triflin or CRISP) Family (TC 8.B.9).